Organism: Homo sapiens

Regulation collected from pathway and interaction resources:
- Binding partners, no direction known: EDA [HuRI, IntAct; PMID 25416956, 32296183]

Intercellular roles and location: intracellular, transmembrane

Target: CYB561
Identifier: P49447
Protein name: Transmembrane ascorbate-dependent reductase CYB561